MNXR111444: reaction in the MetaNetX namespace

Reaction: Reduced acceptor + (9Z,12Z,15Z)-octadecatrienoate + O2 = (6Z,9Z,12Z,15Z)-octadecatetraenoate + Acceptor + 2 H2O
Not balanced or not checked.
Compounds:
- Reduced acceptor (MNXM1102419; keggC:C00030)
- (9Z,12Z,15Z)-octadecatrienoate (MNXM1108303; chebi:32387), C18H29O2, charge -1, SMILES CC/C=C\C/C=C\C/C=C\CCCCCCCC(=O)[O-]
- O2 (MNXM735438; chebi:15379), O2, charge 0, SMILES O=O
- (6Z,9Z,12Z,15Z)-octadecatetraenoate (MNXM5608; chebi:77222), C18H27O2, charge -1, SMILES CC/C=C\C/C=C\C/C=C\C/C=C\CCCCC(=O)[O-]
- Acceptor (MNXM8975; keggC:C00028)
- H2O (WATER; mnx:WATER), H2O, charge 0, SMILES [H]O[H]
EC numbers: 1.14.19.-

The same reaction in each source database:
- KEGG R07861: (9Z,12Z,15Z)-Octadecatrienoic acid + Reduced acceptor + Oxygen <=> Stearidonic acid + Acceptor + 2 H2O
